esmolol
organism not stated, Comparative Toxicogenomics Database, MeSH C036604

Interactions in context:
- esmolol binds to and results in decreased activity of ADRB1 protein (PMID 2900259)
